[acyl-carrier-protein] S-malonyltransferase
Rhea reaction RHEA:41792

Enzyme classification: EC 2.3.1.39, [acyl-carrier-protein] S-malonyltransferase
Equation: holo-[ACP] + malonyl-CoA = malonyl-[ACP] + CoA
Left side:
- holo-[ACP]: GENERIC:9685; reactive part O-(pantetheine-4'-phosphoryl)-L-serine residue (CHEBI:64479)
- malonyl-CoA [malonyl-CoA(5−)]: CHEBI:57384; formula C24H33N7O19P3S, charge -5; SMILES CC(C)(COP(=O)([O-])OP(=O)([O-])OC[C@H]1O[C@@H](n2cnc3c(N)ncnc32)[C@H](O)[C@@H]1OP(=O)([O-])[O-])[C@@H](O)C(=O)NCCC(=O)NCCSC(=O)CC(=O)[O-]
Right side:
- malonyl-[ACP]: GENERIC:9623; reactive part O-(S-malonylpantetheine-4'-phosphoryl)-L-serine residue (CHEBI:78449)
- CoA [coenzyme A(4−)]: CHEBI:57287; formula C21H32N7O16P3S, charge -4; SMILES CC(C)(COP(=O)([O-])OP(=O)([O-])OC[C@H]1O[C@@H](n2cnc3c(N)ncnc32)[C@H](O)[C@@H]1OP(=O)([O-])[O-])[C@@H](O)C(=O)NCCC(=O)NCCS
Reaction SMILES (left to right): *N[C@@H](COP(=O)([O-])OCC(C)(C)[C@@H](O)C(=O)NCCC(=O)NCCS)C(*)=O.CC(C)(COP(=O)([O-])OP(=O)([O-])OC[C@H]1O[C@@H](N2C=NC3=C2N=CN=C3N)[C@H](O)[C@@H]1OP(=O)([O-])[O-])[C@@H](O)C(=O)NCCC(=O)NCCSC(=O)CC(=O)[O-]>>*N[C@@H](COP(=O)([O-])OCC(C)(C)[C@@H](O)C(=O)NCCC(=O)NCCSC(=O)CC(=O)[O-])C(*)=O.CC(C)(COP(=O)([O-])OP(=O)([O-])OC[C@H]1O[C@@H](N2C=NC3=C2N=CN=C3N)[C@H](O)[C@@H]1OP(=O)([O-])[O-])[C@@H](O)C(=O)NCCC(=O)NCCS
Status: approved, chemically balanced.
Cross-references: EcoCyc MALONYL-COA-ACP-TRANSACYL-RXN; MetaCyc MALONYL-COA-ACP-TRANSACYL-RXN; KEGG R01626

Enzymes curated in Swiss-Prot (49 proteins, 40 organisms):
- Bacillus subtilis: fenF, Malonyl CoA-acyl carrier protein transacylase (Q9R9J2; experimental; PMID:17330903)
- Bacillus subtilis (strain 168): pksE, Polyketide biosynthesis protein PksE (O34787); pksC, Polyketide biosynthesis malonyl CoA-acyl carrier protein transacylase PksC (O34825; experimental; PMID:16757561); fabD, Malonyl CoA-acyl carrier protein transacylase (P71019)
- Escherichia coli (strain K12): fabD, Malonyl CoA-acyl carrier protein transacylase (P0AAI9; experimental; PMID:1314802)
- Gallus gallus (Chicken): FASN, Fatty acid synthase (P12276; physiological direction left-to-right; experimental; PMID:6654913, PMID:6654914)
- Homo sapiens (Human): FASN, Fatty acid synthase (P49327; physiological direction left-to-right; experimental; PMID:26851298, PMID:7567999, PMID:8962082, PMID:9356448); MCAT, Malonyl-CoA-acyl carrier protein transacylase, mitochondrial (Q8IVS2; physiological direction left-to-right; experimental; PMID:12882974, PMID:19549604)
- Mus musculus (Mouse): Fasn, Fatty acid synthase (P19096; physiological direction left-to-right; experimental; PMID:29328619); Mcat, Malonyl-CoA-acyl carrier protein transacylase, mitochondrial (Q8R3F5; physiological direction left-to-right; by similarity)
- Rattus norvegicus (Rat): Fasn, Fatty acid synthase (P12785; physiological direction left-to-right; experimental; PMID:8250834)
- Saccharomyces cerevisiae (strain ATCC 204508 / S288c) (Baker's yeast): FAS1, Fatty acid synthase subunit beta (P07149); MCT1, Malonyl CoA-acyl carrier protein transacylase, mitochondrial (Q12283; experimental; PMID:9388293)
- Aspergillus nidulans (strain FGSC A4 / ATCC 38163 / CBS 112.46 / NRRL 194 / M139) (Emericella nidulans): pkiC, Fatty acid synthase beta subunit pkiC (A0A1U8QK63; by similarity); stcK, Fatty acid synthase beta subunit stcK (Q00706; by similarity); atnM, Fatty acid synthase beta subunit aflB (Q5AV07; by similarity)
- Aspergillus oryzae (strain ATCC 42149 / RIB 40) (Yellow koji mold): oryfasB, Fatty acid synthase subunit beta (Q2TXG3; by similarity)
- Aspergillus parasiticus (strain ATCC 56775 / NRRL 5862 / SRRC 143 / SU-1): aflB, Fatty acid synthase beta subunit aflB (Q8TGA1; curator inference; PMID:16256699)
- Bacillus velezensis (strain DSM 23117 / BGSC 10A6 / LMG 26770 / FZB42) (Bacillus amyloliquefaciens subsp. plantarum): baeC, Polyketide biosynthesis malonyl CoA-acyl carrier protein transacylase BaeC (A7Z4X8); baeE, Polyketide biosynthesis protein BaeE (A7Z4Y0)
- Bos taurus (Bovine): FASN, Fatty acid synthase (Q71SP7; physiological direction left-to-right; curator inference; PMID:16772574)
- Buchnera aphidicola subsp. Baizongia pistaciae (strain Bp): fabD, Malonyl CoA-acyl carrier protein transacylase (Q89AH0)
- Buchnera aphidicola subsp. Schizaphis graminum (strain Sg): fabD, Malonyl CoA-acyl carrier protein transacylase (Q8K9J6)
- Burkholderia thailandensis (strain ATCC 700388 / DSM 13276 / CCUG 48851 / CIP 106301 / E264): thaF, Polyketide biosynthesis protein ThaF (Q2T4N0; by similarity)
- Candida albicans (Yeast): FAS1, Fatty acid synthase subunit beta (P34731)
- Cochliobolus carbonum (Maize leaf spot fungus) (Bipolaris zeicola): TOXC, Fatty acid synthase beta subunit TOXC (Q92215; by similarity)
- Dothistroma septosporum (strain NZE10 / CBS 128990) (Red band needle blight fungus) (Mycosphaerella pini): hexB, Fatty acid synthase beta subunit hexB (M2XHU6; by similarity)
- Drosophila melanogaster (Fruit fly): beg, Probable malonyl-CoA-acyl carrier protein transacylase, mitochondrial (Q8T3L6)
- Escherichia coli O157:H7: fabD, Malonyl CoA-acyl carrier protein transacylase (Q8X8I7)
- Escherichia coli O6:H1 (strain CFT073 / ATCC 700928 / UPEC): fabD, Malonyl CoA-acyl carrier protein transacylase (P0AAJ0)
- Gibberella zeae (strain ATCC MYA-4620 / CBS 123657 / FGSC 9075 / NRRL 31084 / PH-1) (Wheat head blight fungus) (Fusarium graminearum): FG00037, Fatty acid synthase subunit beta (I1S489; by similarity)
- Haemophilus influenzae (strain ATCC 51907 / DSM 11121 / KW20 / Rd): fabD, Malonyl CoA-acyl carrier protein transacylase (P43712)
- Monascus ruber (Mold): pigK, Fatty acid synthase beta subunit pigK (A0A1C8AX29; by similarity)
- Mycobacterium bovis (strain ATCC BAA-935 / AF2122/97): fabD, Malonyl CoA-acyl carrier protein transacylase (P63459)
- Mycobacterium tuberculosis (strain ATCC 25618 / H37Rv): fabD, Malonyl CoA-acyl carrier protein transacylase (P9WNG5)
- Mycobacterium tuberculosis (strain CDC 1551 / Oshkosh): fabD, Malonyl CoA-acyl carrier protein transacylase (P9WNG4)
- Mycolicibacterium smegmatis (strain ATCC 700084 / mc(2)155) (Mycobacterium smegmatis): fabD, Malonyl CoA-acyl carrier protein transacylase (A0R0B2)
- Salmonella typhimurium (strain LT2 / SGSC1412 / ATCC 700720): fabD, Malonyl CoA-acyl carrier protein transacylase (O85140)
- Schizosaccharomyces pombe (strain 972 / ATCC 24843) (Fission yeast): mct1, Malonyl CoA-acyl carrier protein transacylase, mitochondrial (O13698); fas1, Fatty acid synthase subunit beta (Q9UUG0)
- Staphylococcus aureus: fabD, Malonyl CoA-acyl carrier protein transacylase (Q93QD4)
- Staphylococcus aureus (strain COL): fabD, Malonyl CoA-acyl carrier protein transacylase (Q5HGK3)
- Staphylococcus aureus (strain MRSA252): fabD, Malonyl CoA-acyl carrier protein transacylase (Q6GHK5)
- Staphylococcus aureus (strain MSSA476): fabD, Malonyl CoA-acyl carrier protein transacylase (Q6G9Y3)
- Staphylococcus aureus (strain MW2): fabD, Malonyl CoA-acyl carrier protein transacylase (Q7A124)
- Staphylococcus aureus (strain Mu50 / ATCC 700699): fabD, Malonyl CoA-acyl carrier protein transacylase (Q99UN8)
- Staphylococcus aureus (strain N315): fabD, Malonyl CoA-acyl carrier protein transacylase (Q7A5Z3)
- Synechocystis sp. (strain ATCC 27184 / PCC 6803 / Kazusa): fabD, Malonyl CoA-acyl carrier protein transacylase (P73242)
- Yarrowia lipolytica (strain CLIB 122 / E 150) (Yeast) (Candida lipolytica): FAS1, Fatty acid synthase subunit beta (P34229)

Literature: PMID:7567999, PMID:29328619, PMID:9356448, PMID:1314802, PMID:12023885, PMID:12882974, PMID:8910376, PMID:365179, PMID:8962082, PMID:11373295, PMID:7592873
